Automatic matches of the figure's words to Homo sapiens gene names (unchecked): ACTA2, STK24, ACTG2, ACTC1, CDC42, ACTB, ACTG1, ACTA1

Caption: Role of Cdc42 in cell polarization during mating. (A) In response to a gradient of mating pheromones secreted by cells of the opposite mating type, haploid a or α cells polarize to form the mating projection (stage 1). Cdc42 and other polarity proteins localize to the tip of the mating projection. Actin cables and patches are also polarized towards the tip. Septins, which may be involved in defining membrane domains, localize as patches at the base of the mating projection. The signaling events at the shmoo tip, indicated by the black box in the a cell at stage 1, are illustrated in panel B. During cell fusion (stage 2), the membrane protein Fus1 localizes to the cell-cell contact zone. Together with Cdc42, Bni1, and the polarisome component Spa2, Fus1 is involved in the localized delivery of secretory vesicles (black circles) to the cell-cell contact zone, leading to the eventual cell fusion. (B) Upon pheromone binding, the receptor Ste2 clusters and activates the heterotrimeric G protein, which anchors to the plasma membrane via the lipid-modified tails (indicated by the wavy line) of its α (Gpa1) and γ (Ste18) subunits. The GTP-bound α subunit dissociates from the β (Ste4)-γ complex. The βγ complex then triggers the activation of the MAPK cascade, resulting in transcriptional activation and G1 arrest. The activation of Gβγ also triggers polarized growth towards the pheromone gradient. The blue lines indicate protein-protein interactions (see the text for details). Rho1 has been shown to interact with the β subunit and is thus recruited to the shmoo tip. See Fig. for the Rho1 pathway. For simplicity, extensive cross talks between the MAPK cascade and actin organization are not indicated here.
Paper: Central Roles of Small GTPases in the Development of Cell Polarity in Yeast and Beyond. Hay-Oak Park, et al. Microbiol Mol Biol Rev. 2007 Mar;71(1):48-96. PMC1847380, FIG. 13
Pathway figure: Role of Cdc42 in cell polarization during mating
